MIR26/F (MicroRNA 26 family)
Signalling relations curated in SPIKE. Organism: Homo sapiens.

Family with members: mir-26a, MIR26B
Downstream: MIR26/F inhibits (-) ABL2 by mrna stability [Colicelli 2010, PMID 20841568]